IL-6 signal transduction via classic and trans-signaling
Interleukin-6 “Trans-Signaling” and Ischemic Vascular Disease: The Important Role of Soluble gp130. Mario Luca Morieri, et al. Mediators Inflamm. 2017;2017:1396398. PMC5307001, F1

IL-6 signal transduction via classic and trans-signaling. The upper part of the figure depicts IL-6 signaling in cells expressing the membrane-bound receptor for IL-6 (IL-6R). In these cells (e.g., hepatocytes and several white blood cells), circulating IL-6 binds directly to IL-6R that forms a signaling complex with the membrane-bound glycoprotein 130 (gp130); this pathway is known as classic signaling. The bottom part depicts the IL-6 signaling in those cells that do not express the membrane-bound IL-6R. In these cells, membrane-bound gp130 (ubiquitously expressed) is activated by the circulating IL-6/sIL-6R complex (composed of IL-6 and the circulating soluble portion of IL-6R, sIL-6R). This pathway, known as trans-signaling, could be inhibited by the circulating soluble portion of gp130 (sgp130), which, by means of binding the circulating IL-6/sIL-6R complex, blocks the activation of the membrane-bound gp130. sgp130fc is a recombinant fusion protein of soluble gp130 and human IgG1 Fc that blocks IL-6 trans-signaling mimicking sgp130 functions.
